DNA polymerase III subunit tau (dnaX, b0470, UniProt P06710); also called DNA polymerase III subunit gamma

Organism: Escherichia coli K-12 MG1655
EC: 2.7.7.7
Location: Cytoplasmic
General function: Involved in nucleotide binding
Specific function: The gamma chain seems to interact with the delta subunit to transfer the beta subunit on the DNA

Reactions
dATP + DNA <=> Pyrophosphate + DNA
dGTP + DNA <=> Pyrophosphate + DNA
dCTP + DNA <=> Pyrophosphate + DNA
Deoxynucleoside triphosphate + DNA <=> Pyrophosphate

Metabolites
dATP; dCTP; dGTP; Pyrophosphate; Thymidine 5'-triphosphate

Gene Ontology
Component: DNA polymerase complex; DNA polymerase III complex; macromolecular complex; protein complex
Function: adenyl nucleotide binding; adenyl ribonucleotide binding; ATP binding; binding; catalytic activity; DNA binding; DNA polymerase activity; DNA-directed DNA polymerase activity; hydrolase activity; hydrolase activity, acting on acid anhydrides; hydrolase activity, acting on acid anhydrides, in phosphorus-containing anhydrides; nucleic acid binding; nucleoside binding; nucleoside-triphosphatase activity; nucleotide binding; nucleotidyltransferase activity; purine nucleoside binding; pyrophosphatase activity; transferase activity; transferase activity, transferring phosphorus-containing groups
Process: cellular macromolecule metabolic process; DNA metabolic process; DNA replication; macromolecule metabolic process; metabolic process

References
PMID 9278503, PMID 2186364, PMID 3534795, PMID 2187190, PMID 16738553, PMID 1575709, PMID 2181440, PMID 3018672